Coupled Photoresponsive Ion Transporter with Transition Metal Catalysis (CPIT-TMC) (TC 2.B.138)

Transporter Classification Database family. Class 2: Electrochemical Potential-driven Transporters; subclass 2.B: Nonribosomally synthesized porters.

Coupled Photoresponsive Ion Transporter with Transition Metal Catalysis (CPIT-TMC) Artificial ion transporters have been explored both as tools for studying biological ion transport processes and as potential therapeutics for cancer and channelopathies. Chao et al. 2024 demonstrated that synthetic transporters may also be used to regulate the transport of catalytic metal ions across lipid membranes and thus control chemical reactivity inside lipid-bound compartments. They showed that acyclic lipophilic pyridyltriazoles enable Pd(II) cations to be transported from the external aqueous phase across the lipid bilayer and into the interior of large unilamellar vesicles. In situ reduction generates Pd(0) species, which catalyze the generation of a fluorescent product. Photocaging the Pd(II) transporter allows for photoactivation of the transport process and hence photocontrol over the internal catalysis process. This work demonstrates that artificial transporters enable control over catalysis inside artificial cell-like systems, which could form the basis of biocompatible nanoreactors for applications such as drug synthesis and delivery or to mediate phototargeted catalyst delivery into cells (Chao et al. 2024).